Organism: Salmonella paratyphi A (strain ATCC 9150 / SARB42)

Sub-pathway: GMP from guanine
Step 1 of 1: Xanthine-guanine phosphoribosyltransferase, gene gpt (SPA2438), UniProt Q5PF80, EC 2.4.2.-, 2.4.2.22
  guanine + 5-phospho-alpha-D-ribose 1-diphosphate => GMP + diphosphate [RHEA:25424]
  xanthine + 5-phospho-alpha-D-ribose 1-diphosphate => XMP + diphosphate [RHEA:10800]
  hypoxanthine + 5-phospho-alpha-D-ribose 1-diphosphate => IMP + diphosphate [RHEA:17973]
  Cofactors: Mg(2+)
  Location: Cell inner membrane; Peripheral membrane protein
  Evidence for the pathway: by sequence model

Pathway: GMP biosynthesis via salvage pathway (purine metabolism) in Salmonella paratyphi A (strain ATCC 9150 / SARB42).
